Organism: Homo sapiens
Type: transporter
Location: Membrane; Multi-pass membrane protein
General function: Involved in ion transmembrane transporter activity
Specific function: Sodium-ion dependent, high affinity carnitine transporter. Involved in the active cellular uptake of carnitine. Transports one sodium ion with one molecule of carnitine. Also transports organic cations such as tetraethylammonium (TEA) without the involvement of sodium. Also relative uptake activity ratio of carnitine to TEA is 11.3
Domains: Sugar_tr (PF00083)

Associated metabolites
Sodium; Verapamil; L-Carnitine (PMID 12175785, 12181285, 12183691, 12635840, 12644265, 11406104, 12684216, 10525100, 11010964, 10454528); Creatine (PMID 10525100); Amphetamine (PMID 9618255, 10454528); Nicotine (PMID 9618255, 10525100, 10454528); Lidocaine (PMID 11160873); 4-ene-Valproic acid (PMID 10525100); Ipratropium bromide (PMID 20020740); Grepafloxacin (PMID 10525100); Norepinephrine (PMID 11160873, 10454528); Ampicillin (PMID 10636865); Ceftazidime (PMID 10636865); Cefalotin (PMID 10525100); Quinine (PMID 10525100); Cimetidine (PMID 9618255, 10525100, 10454528); Cefdinir (PMID 10636865); Guanidine (PMID 9618255, 10525100, 11160873, 10454528); Cephalexin (PMID 10636865); Nicotinic acid (PMID 10525100); O-Desmethylverapamil (D-702) (PMID 10525100, 11160873); Cefixime (PMID 10636865); Cephaloglycin (PMID 10525100); Furosemide (PMID 10525100); Quinidine (PMID 10525100, 11160873); Dactinomycin (PMID 10525100); Lomefloxacin (PMID 10525100); Dopamine (PMID 11160873, 10454528); Cyclacillin (PMID 10636865); Probenecid (PMID 10525100); Procainamide (PMID 9618255, 10525100, 11160873, 10454528); Penicillin G (PMID 10636865); Norfloxacin (PMID 10525100); Cefadroxil (PMID 10636865); Desipramine (PMID 10454528); Ofloxacin (PMID 10525100); Sparfloxacin (PMID 10525100); Cefradine (PMID 10636865); Tiotropium (PMID 20020740); Cefepime (PMID 10636865); Methamphetamine (PMID 9618255, 10454528); Azidocillin (PMID 10636865)

Pathways
Acylcarnitine (13Z,16Z)-Hexacosa-13,16-dienoylcarnitine (SMP0123313); Acylcarnitine (17Z)-Hexacos-17-enoylcarnitine (SMP0123312); Acylcarnitine (2S,3R)-3-Hydroxy-2-methylbutanoylcarnitine (SMP0123317); Acylcarnitine (7Z,9Z,12Z,15Z,18Z,21Z)-tetracosa-7,9,12,15,18,21-hexaenoylcarnitine (SMP0123309); Acylcarnitine 3-Hydroxydecanoylcarnitine (SMP0123308); Acylcarnitine Heptacosanoylcarnitine (SMP0123314); Acylcarnitine Hexacosanoylcarnitine (SMP0123311); Acylcarnitine Nonacosanoylcarnitine (SMP0123316); Acylcarnitine Octacosanoylcarnitine (SMP0123315); Acylcarnitine Pentacosanoylcarnitine (SMP0123310)

Gene Ontology
Component: integral to membrane; intrinsic to membrane; membrane part; membrane; cell part
Function: ion transmembrane transporter activity; substrate-specific transmembrane transporter activity; transmembrane transporter activity; transporter activity
Process: establishment of localization; transport; transmembrane transport; ion transport

References
PMID 19349973, PMID 14702039, PMID 15489334, PMID 19690332, PMID 9618255, PMID 9685390, PMID 9916797, PMID 10454528, PMID 10425211, PMID 10480371, PMID 10072434, PMID 10545605, PMID 10559218, PMID 10612840, PMID 10679939, PMID 16931768

Protein: Solute carrier family 22 member 5 (gene SLC22A5, UniProt O76082, HMDBP01612, locus 5q31); also called High-affinity sodium-dependent carnitine cotransporter, Organic cation/carnitine transporter 2